Methane metabolism in an organism that the file does not name
Subsystem of Published model mus_musculus, a genome-scale metabolic model of an organism that the file does not name. It holds 1 reaction.
The model file names no subsystems; reactions are grouped by the subsystem or pathway that their identifiers have in BiGG, VMH, KEGG or MetaCyc, so a group may be only a fragment of its pathway.

1. S-(hydroxymethyl)glutathione dehydrogenase
   S-(Hydroxymethyl)glutathione => NADH + H+ + S-Formylglutathione  (cytosol)